Pathway: ubiquinone biosynthesis
Organism: Rhizobium etli (strain CIAT 652)

Class: Cofactor biosynthesis

Member: Ubiquinone/menaquinone biosynthesis C-methyltransferase UbiE, gene ubiE (RHECIAT_CH0000392), UniProt B3PZ92, EC 2.1.1.163, 2.1.1.201
  a 2-demethylmenaquinol + S-adenosyl-L-methionine = a menaquinol + S-adenosyl-L-homocysteine + H(+) [RHEA:42640]
  a 2-methoxy-6-(all-trans-polyprenyl)benzene-1,4-diol + S-adenosyl-L-methionine = a 5-methoxy-2-methyl-3-(all-trans-polyprenyl)benzene-1,4-diol + S-adenosyl-L-homocysteine + H(+) [RHEA:28286]
  Function: Methyltransferase required for the conversion of demethylmenaquinol (DMKH2) to menaquinol (MKH2) and the conversion of 2-polyprenyl-6-methoxy-1,4-benzoquinol (DDMQH2) to 2-polyprenyl-3-methyl-6-methoxy-1,4-benzoquinol (DMQH2).
  Evidence for the pathway: by sequence model
Member: Ubiquinone biosynthesis O-methyltransferase, gene ubiG (RHECIAT_CH0004027), UniProt B3PP83, EC 2.1.1.222, 2.1.1.64
  a 3-demethylubiquinol + S-adenosyl-L-methionine = a ubiquinol + S-adenosyl-L-homocysteine + H(+) [RHEA:44380]
  a 3-(all-trans-polyprenyl)benzene-1,2-diol + S-adenosyl-L-methionine = a 2-methoxy-6-(all-trans-polyprenyl)phenol + S-adenosyl-L-homocysteine + H(+) [RHEA:31411]
  Function: O-methyltransferase that catalyzes the 2 O-methylation steps in the ubiquinone biosynthetic pathway.
  Evidence for the pathway: by sequence model
